ARHGEF34P (Homo sapiens): relations recorded in Comparative Toxicogenomics Database

ARHGEF34P is affected by ivermectin [PMID 32959892]; sodium arsenite [PMID 34032870].